Category: Melanomas
Organism: Homo sapiens
Source: UniProt tissue, tissue

Members (12):
BAGE, CSAG2, CTNND1, IGF1R, KAAG1, NCR3LG1, PMEL, PPIL2, SH3PXD2A, SHC4, TIAM1, TPT1